# PRKD3 (protein kinase D3)

Organism: Homo sapiens
Source: iPTMnet

Substrates (phosphorylation sites) (7):
- RELA (RELA proto-oncogene, NF-kB subunit): S276 (RLIMS-P); S536 (RLIMS-P); PMID 22797919
- GSK3B (glycogen synthase kinase 3 beta): S9 (neXtProt); PMID 11884598
- SPHK2 (sphingosine kinase 2): S419 (neXtProt); S421 (neXtProt); PMID 17635916
- GSK3A (glycogen synthase kinase 3 alpha): S21 (HPRD); S21 (neXtProt); PMID 11035810, 11749387, 11884598, 12054501, 18691976, 19413330
- RTKN (rhotekin): S448 (neXtProt); PMID 22228765
- GIT1 (GIT ArfGAP 1): S46 (neXtProt); S46 (SIGNOR); PMID 22893698
- HDAC5 (histone deacetylase 5): S498 (neXtProt); PMID 16584705
